quercetin-3,4'-O-diglucoside
Rattus norvegicus, Comparative Toxicogenomics Database, MeSH C000613585

Effects on cell and tissue processes:
- [[Aluminum Chloride co-treated with Galactose] affects lipid metabolic process] which results in increased abundance of quercetin-3,4'-O-diglucoside, in Hippocampus (PMID 36683009)
